numb
KEGG ortholog K06057
Symbol: NUMBL

Pathways:
  Notch signaling pathway (map04330)

Functional classification:
  KEGG Orthology (KO) > Brite Hierarchies > Protein families: genetic information processing > Membrane trafficking
  Membrane trafficking > Endocytosis > Clathrin-mediated endocytosis > LDLR adaptor proteins

Genes in model organisms:
  Homo sapiens (human): NUMB, NUMBL
  Mus musculus (house mouse): Numb, Numbl
  Drosophila melanogaster (fruit fly): numb
  Caenorhabditis elegans (nematode): num-1
  Rattus norvegicus (rat): Numbl, Numb
  Danio rerio (zebrafish): numbl, numb

References:
  Zhong W et al. Differential expression of mammalian Numb, Numblike and Notch1 suggests distinct roles during mouse cortical neurogenesis. Development 124:1887-97 (1997) PMID:9169836
